Autophagy pathway and its interaction with HSV-1
Autophagy interaction with herpes simplex virus type-1 infection. Douglas O'Connell, et al. Autophagy. 2016 Mar;12(3):451-459. PMC4836034, Figure 1

The autophagy pathway and its interaction with HSV-1. Upon HSV-1 infection, autophagy is stimulated through the activation of an IFN-inducible EIF2AK2/PKR-EIF2S1/eIF2α signaling cascade, which shuts off host protein synthesis and concomitantly turns on autophagy by hitherto unclear mechanisms (indicated by the question mark). Autophagy induction sequesters cytoplasmic contents, forming autophagosomes characterized by the LC3-I → LC3-II conversion and ATG12–ATG5-ATG16L1 supercomplex association. As lysosomes and/or endosomes fuse, many factors contribute to the formation of the autolysosome, enabling degradation of contents by hydrolytic enzymes. Digested materials can be recycled back into the cytosol for use in energy production, protein manufacturing or be delivered to antigen presentation pathways in response to infection. As such, autophagy is shown to be able to directly capture the neuroattenuated ICP34.5-mutant HSV-1 virions or viral components, delivering them for lysosomal degradation and/or for the antigen presentation of viral peptides to the MHC-I/-II pathway for adaptive immune activation. To counteract the antiviral role of EIF2AK2 and cellular autophagy, viral protein Us11 prevents EIF2AK2-mediated EIF2S1 phosphorylation. Interestingly, ICP34.5 acts to reverse phosphorylated EIF2S1 by recruiting of host phosphatase PPP1CA/PP1α. In addition, ICP34.5 restricts autophagic initiation and maturation by targeting BECN1, preventing BECN1 autophagy complex formation. ICP34.5 also engages TBK1 to inhibit TBK1-mediated antiviral signaling, and may also prevent autophagic cargo recruitment through TBK1-mediated SQSTM1 phosphorylation. Although the response of nuclear envelope-derived autophagosomes (NEDA) can be triggered by ICP34.5-associated active protein translation or independently by expression of abundant viral late proteins (e.g., gH [glycoprotein H]), ICP34.5 can restrict the NEDA maturation that engages in viral antigen presentation. The interplay between the herpes pathogen and its host cell reflects a constant battle for control. RUBCN, RUN domain and cysteine-rich domain containing, Beclin 1-interacting protein; VPS, vacuolar protein sorting.

Automatic matches of the figure's words to Homo sapiens gene names (unchecked): ULK1, ULK2, BECN1, SQSTM1, TBK1, EIF2A, RUBCN, PPP1CA, EIF2AK2, UVRAG
